Reaction: ethanol + ethyl dihydrogen phosphate = H(+) + diethylphosphate + H2O
Mass and charge balanced.

The same reaction in each source database:
- MetaCyc: diethylphosphate + H2O => H+ + ethylphosphate + ethanol
- ModelSEED: H2O + Diethylphosphoric acid = H+ + Ethanol + ethylphosphate

Names: RXN-8747.c
EC numbers: 3.1.3; 3.1.3.-
Source identifiers: MetaCyc RXN-8747, ModelSEED rxn25122
MetaNetX MNXR122462
